Automatic matches of the figure's words to Caenorhabditis elegans gene names (unchecked): slo-1, ser-5, egl-19, odr-3, egl-30, osm-9, ocr-2, tax-6, itr-1

Caption: Serotonin (5-HT) disinhibits the ASH nociceptive neurons by modulating Ca++-dependent negative feedback. The aversive odorant 1-octanol activates an olfactory signal transduction pathway, which culminates in the activation of OSM-9/OCR-2 transient receptor potential (TRP) channels, and depolarizing inward currents (sensory stimulation, green). Depolarization activates EGL-19 L-type voltage-gated calcium channels (VGCCs), and the resulting Ca++ influx activates the SLO-1 Ca++-activated K+ channel, leading to hyperpolarizing outward currents (Ca++-dependent negative feedback, red). This Ca++ influx was also a major contributor to the 1-octanol–dependent Ca++ signals recorded in Ca++ imaging experiments., In parallel, 5-HT signaling, through the Gαq-coupled receptor SER-5, leads to the release of intracellular Ca++ (via the IP3 receptor), which activates the CaN orthologue TAX-6 to dephosphorylate and inhibit EGL-19 (5-HT modulation, blue), thereby decreasing 1-octanol–dependent Ca++ influx, reducing SLO-1–mediated negative feedback, and potentiating 1-octanol–evoked depolarization.,
Paper: “Getting Under the Hood” of Neuronal Signaling in Caenorhabditis elegans. Paul DE Williams, et al. J Exp Neurosci. 2018;12:1179069518781326. PMC6024289, F1
Pathway figure: Serotonin (5-HT) disinhibits the ASH nociceptive neurons by modulating Ca++-dependent negative feedback
